Tas2r108
Organism: Mus musculus

Ligands in cell-cell communication lists:
1. Agt (Angiotensinogen): listed by NicheNet v1; predicted
2. Apln (Apelin): listed by NicheNet v1; predicted
3. Ccl19 (C-C motif chemokine 19): listed by NicheNet v1; predicted
4. Ccl20 (C-C motif chemokine 20): listed by NicheNet v1; predicted
5. Ccl21a (C-C motif chemokine 21a): listed by NicheNet v1; predicted
6. Ccl25 (C-C motif chemokine 25): listed by NicheNet v1; predicted
7. Ccl28 (C-C motif chemokine 28): listed by NicheNet v1; predicted
8. Ccl5 (C-C motif chemokine 5): listed by NicheNet v1; predicted
9. Cort (Cortistatin): listed by NicheNet v1; predicted
10. Cxcl1 (Growth-regulated alpha protein): listed by NicheNet v1; predicted
11. Cxcl10 (C-X-C motif chemokine 10): listed by NicheNet v1; predicted
12. Cxcl11 (C-X-C motif chemokine 11): listed by NicheNet v1; predicted
13. Cxcl12 (Stromal cell-derived factor 1): listed by NicheNet v1; predicted
14. Cxcl13 (C-X-C motif chemokine 13): listed by NicheNet v1; predicted
15. Cxcl16 (C-X-C motif chemokine 16): listed by NicheNet v1; predicted
16. Cxcl2 (C-X-C motif chemokine 2): listed by NicheNet v1; predicted
17. Cxcl5 (C-X-C motif chemokine 5): listed by NicheNet v1; predicted
18. Cxcl9 (C-X-C motif chemokine 9): listed by NicheNet v1; predicted
19. Gal (Galanin peptides): listed by NicheNet v1; predicted
20. Gm13306: listed by NicheNet v1; predicted
21. Hc: listed by NicheNet v1; predicted
22. Insl5 (Insulin-like peptide INSL5): listed by NicheNet v1; predicted
23. Npy (Pro-neuropeptide Y): listed by NicheNet v1; predicted
24. Pdyn (Proenkephalin-B): listed by NicheNet v1; predicted
25. Penk (Proenkephalin-A): listed by NicheNet v1; predicted
26. Pf4 (Platelet factor 4): listed by NicheNet v1; predicted
27. Pmch (Pro-MCH): listed by NicheNet v1; predicted
28. Pnoc (Prepronociceptin): listed by NicheNet v1; predicted
29. Pomc (Pro-opiomelanocortin): listed by NicheNet v1; predicted
30. Ppbp: listed by NicheNet v1; predicted
31. Ppy (Pancreatic polypeptide prohormone): listed by NicheNet v1; predicted
32. Pyy (Peptide YY): listed by NicheNet v1; predicted
33. Rln3 (Relaxin-3): listed by NicheNet v1; predicted
34. Saa1 (Serum amyloid A-1 protein): listed by NicheNet v1; predicted
35. Sst (Somatostatin): listed by NicheNet v1; predicted